Relations of Homo sapiens TBX3 in PhosphoSitePlus, through Pathway Commons

TBX3 has its phosphorylation controlled by AKT3 [PMID 25595898].